2-Hydroxyhepta-2,4-dienedioate (cpd03326) in ModelSEED biochemistry

formula C7H6O5, charge -2, mass 170.0; SMILES O=C([O-])C/C=C\C=C(/O)C(=O)[O-]; InChIKey ZBCBETMBSDTINL-NWJCXACMSA-L

Synonyms: (2Z,4Z)-2-hydroxy-hept-2,4-diene-1,7-dioate; (2Z,4Z)-2-hydroxyhepta-2,4-diene-1,7-dioate; (2Z,4Z)-2-hydroxyhepta-2,4-dienedioate; 2-Hydroxyhepta-2,4-diene-1,7-dioate; 2-hydroxy-hept-2,4-diene-1,7-dioate; 2-hydroxyhepta-2,4-diene-1,7-dioate; HHDD

KEGG C05600; MetaCyc CPD-787; BiGG 2hh24dd

Formed in:
- 2-Oxohept-3-enedioate <=> 2-Hydroxyhepta-2,4-dienedioate (rxn02885, EC 5.3.2.M1, 5.3.3.-)
- H+ + 5-Carboxy-2-oxohept-3-enedioate => CO2 + 2-Hydroxyhepta-2,4-dienedioate (rxn03041, EC 4.1.1.68)
Consumed in:
- H2O + 2-Hydroxyhepta-2,4-dienedioate <=> 4-Hydroxy-2-ketopimelate (rxn03347, EC 4.2.1.-)
- H2O + 2-Hydroxyhepta-2,4-dienedioate <=> 2,4-Dihydroxyhept-2-enedioate (rxn04706, EC 4.2.1.-)